A KEGG ortholog group

This ortholog is G2/M phase-specific E3 ubiquitin-protein ligase.
KEGG ortholog K22371
Symbol: G2H3
EC: 2.3.2.26

Genes in model organisms:
  Homo sapiens (human): G2E3
  Mus musculus (house mouse): G2e3
  Drosophila melanogaster (fruit fly): pie, Phf7
  Rattus norvegicus (rat): G2e3

References:
  Brooks WS et al. G2E3 is a nucleo-cytoplasmic shuttling protein with DNA damage responsive localization. Exp Cell Res 313:665-76 (2007) DOI: 10.1016/j.yexcr.2006.11.020 PMID:17239372
